A biosynthetic gene cluster
Organism: Burkholderia gladioli (NCBI taxon 28095)
Biosynthetic class: NRPS, Type I; PKS
Locus: MH171092.1
Annotation: completeness unknown, quality questionable.

Genes, in cluster order
- AXA20086.1 (174 aa, - strand): sigma-70 RpoE. predicted role: regulatory
- AXA20087.1 (64 aa, + strand): competence protein ComEC
- AXA20088.1 (36 aa, + strand): transposase
- AXA20089.1 (96 aa, + strand): hypothetical protein
- AXA20090.1 (3553 aa, + strand): hybrid trans-AT PKS/NRPS LgaA. predicted role: biosynthetic; domain order ACP - Condensation_LCL - AMP-binding - PCP - PKS_KS(Trans-AT-KS) - Trans-AT_docking - PKS_KR - cMT - ACP - PKS_KS(Trans-AT-KS) - Trans-AT_docking - PKS_PP
- AXA20091.1 (6405 aa, + strand): hybrid trans-AT PKS/NRPS LgaB. predicted role: biosynthetic; domain order Condensation_LCL - AMP-binding - PCP - PKS_KS(Trans-AT-KS) - Trans-AT_docking - PKS_DH2 - PKS_KR - ACP - PKS_KS(Trans-AT-KS) - Trans-AT_docking - PKS_KR - cMT - ACP - PKS_KS(Trans-AT-KS) - Trans-AT_docking - PKS_DH2 - PKS_KR - ACP - PKS_KS(Trans-AT-KS) - Trans-AT_docking
- AXA20092.1 (6799 aa, + strand): trans-AT PKS LgaC. predicted role: biosynthetic; domain order PKS_PP - PKS_KS(Trans-AT-KS) - Trans-AT_docking - PKS_DH2 - PKS_KR - PP-binding - PKS_KS(Trans-AT-KS) - Trans-AT_docking - PKS_KR - PP-binding - PKS_KS(Trans-AT-KS) - Trans-AT_docking - PKS_DH2 - PKS_KR - cMT - ACP - PKS_ER - PKS_KS(Trans-AT-KS) - Trans-AT_docking - PP-binding - PKS_KS(Trans-AT-KS) - Trans-AT_docking
- AXA20093.1 (1279 aa, + strand): trans-AT PKS LgaD. predicted role: biosynthetic; domain order PKS_KS(Trans-AT-KS) - Trans-AT_docking - PKS_KR - PP-binding - PP-binding
- AXA20094.1 (370 aa, + strand): acyltransferase LgaE. predicted role: biosynthetic; domain order PKS_AT
- AXA20095.1 (461 aa, + strand): enoylreductase LgaF. predicted role: biosynthetic, additional
- AXA20096.1 (8904 aa, + strand): trans-AT PKS LgaG. predicted role: biosynthetic; domain order GNAT - PKS_PP - PKS_KS(Hybrid-KS) - Trans-AT_docking - PKS_DH2 - PKS_KR - PKS_PP - PKS_KS(Trans-AT-KS) - Trans-AT_docking - PKS_DH2 - PKS_KR - ACP - PKS_KS(Trans-AT-KS) - Trans-AT_docking - PKS_DH2 - PKS_KR - PKS_PP - PKS_KS(Trans-AT-KS) - Trans-AT_docking - PKS_DH2 - PKS_KR - cMT - ACP - PKS_ER - PKS_KS(Trans-AT-KS) - Trans-AT_docking - PKS_KR - PKS_PP - PKS_KS(Trans-AT-KS)
- AXA20097.1 (131 aa, + strand): nuclear transport factor 2 (NTF2)-like protein LgaL
- AXA20098.1 (457 aa, + strand): MATE family efflux transporter LgaH. predicted role: transport
- AXA20099.1 (337 aa, + strand): acylhydrolase LgaI. predicted role: biosynthetic; domain order PKS_AT
- AXA20100.1 (128 aa, + strand): transposase
- AXA20101.1 (394 aa, + strand): cytochrome P450 LgaJ. predicted role: biosynthetic, additional; domains p450
- AXA20102.1 (244 aa, + strand): LgaM
- AXA20103.1 (273 aa, + strand): ketoreductase LgaK. predicted role: biosynthetic, additional; domain order PKS_KR
- AXA20104.1 (587 aa, - strand): phosphoenolpyruvate-protein phosphotransferase
- AXA20105.1 (679 aa, + strand): squalene--hopene cyclase. predicted role: biosynthetic; domains terpene_cyclase
- AXA20106.1 (281 aa, + strand): all-trans-phytoene synthase. predicted role: biosynthetic; domains phytoene_synt
- AXA20107.1 (155 aa, + strand): hypothetical protein

References: PMID 29946103

This cluster makes lagriamide (MIBiG BGC0001646).

Compounds
- lagriamide